ZG16 (Homo sapiens): relations recorded in Comparative Toxicogenomics Database
This database curates links between chemicals and genes. Its gene-to-gene pairs are inferred by rule, often only because both genes are linked to the same chemical, so the cited papers may not show a direct effect.

ZG16 is affected by CGP 52608 [PMID 28238834]; N-Nitrosopyrrolidine [PMID 32234424]; O-methyleugenol [PMID 32234424]; Resveratrol [PMID 23557933]; benzo[a]pyrene [PMID 27901495, 32234424]; copper(II) sulfate [PMID 19549813]; hydrogen peroxide [PMID 20044591]; sodium arsenite [PMID 29301061, 32068019]; tebuconazole [PMID 30458266]; urethane [PMID 28818685].
ZG16 is in a complex with RORA.